Signal transduction histidine-protein kinase BaeS (baeS, b2078, UniProt P30847)

Organism: Escherichia coli K-12 MG1655
EC: 2.7.13.3
Location: Cell inner membrane; Multi-pass membrane protein
General function: Signal transduction mechanisms
Specific function: Member of the two-component regulatory system BaeS/BaeR. May activate BaeR by phosphorylation

Pathways
BaeSR Two-Component Signal Transduction System (PW002111)

Metabolites
Adenosine triphosphate; ADP

Gene Ontology
Component: cell part; integral to membrane; intrinsic to membrane; membrane; membrane part
Function: adenyl nucleotide binding; adenyl ribonucleotide binding; ATP binding; binding; catalytic activity; kinase activity; molecular transducer activity; nucleoside binding; protein histidine kinase activity; protein kinase activity; purine nucleoside binding; signal transducer activity; transferase activity; transferase activity, transferring phosphorus-containing groups; two-component sensor activity
Process: biological regulation; cellular metabolic process; metabolic process; peptidyl-histidine phosphorylation; phosphate metabolic process; phosphorus metabolic process; phosphorylation; protein amino acid phosphorylation; regulation of biological process; regulation of cellular process; signal transduction

References
PMID 9278503, PMID 15919996, PMID 16738553, PMID 9097040, PMID 8282725